Histidine biosynthesis in Saccharomyces cerevisiae S288C
Subsystem of OptFlux repository model iIN800, a genome-scale metabolic model of Saccharomyces cerevisiae S288C. It holds 10 reactions and 10 genes.

1. Ribose-phosphate pyrophosphokinase 4, EC 2.7.6.1
   D-ribose 5-phosphate_C5H11O8P + ATP_C10H16N5O13P3 ⇌ AMP_C10H14N5O7P + 5-phospho-alpha-D-ribose 1-diphosphate_C5H13O14P3  (cytosol)
   Genes: PRS4 [YBL068W]

2. Ribose-phosphate pyrophosphokinase 5, EC 2.7.6.1
   D-ribose 5-phosphate_C5H11O8P + ATP_C10H16N5O13P3 ⇌ AMP_C10H14N5O7P + 5-phospho-alpha-D-ribose 1-diphosphate_C5H13O14P3  (cytosol)
   Genes: PRS5 [YOL061W]

3. Ribose-phosphate pyrophosphokinase 3, EC 2.7.6.1
   D-ribose 5-phosphate_C5H11O8P + ATP_C10H16N5O13P3 ⇌ AMP_C10H14N5O7P + 5-phospho-alpha-D-ribose 1-diphosphate_C5H13O14P3  (cytosol)
   Genes: PRS3 [YHL011C]

4. Ribose-phosphate pyrophosphokinase 2, EC 2.7.6.1
   D-ribose 5-phosphate_C5H11O8P + ATP_C10H16N5O13P3 ⇌ AMP_C10H14N5O7P + 5-phospho-alpha-D-ribose 1-diphosphate_C5H13O14P3  (cytosol)
   Genes: PRS2 [YER099C]

5. Ribose-phosphate pyrophosphokinase 1, EC 2.7.6.1
   D-ribose 5-phosphate_C5H11O8P + ATP_C10H16N5O13P3 ⇌ AMP_C10H14N5O7P + 5-phospho-alpha-D-ribose 1-diphosphate_C5H13O14P3  (cytosol)
   Genes: PRS1 [YKL181W]

6. HNRNP arginine N-methyltransferase, EC 2.1.1.-
   S-adenosyl-L-methionine_C15H22N6O5S + L-histidine_C6H9N3O2 → N(pi)-methyl-L-histidine_C7H11N3O2 + S-adenosyl-L-homocysteine_C14H20N6O5S  (cytosol)
   Genes: HMT1 [YBR034C]

7. Allantoinase, EC 3.5.2.5
   allantoin_C4H6N4O3 ⇌ allantoate_C4H8N4O4  (cytosol)
   Genes: DAL1 [YIR027C]

8. Allantoicase, EC 3.5.3.4
   allantoate_C4H8N4O4 ⇌ (-)-ureidoglycolate_C3H6N2O4 + urea_CH4N2O  (cytosol)
   Genes: DAL2 [YIR029W]

9. Ureidoglycolate hydrolase, EC 3.5.3.19
   (-)-ureidoglycolate_C3H6N2O4 ⇌ 2 NH3_H3N + glyoxylate_C2H2O3 + CO2_CO2  (cytosol)
   Genes: DAL3 [YIR032C]

10. Dimethyladenosine transferase, EC 2.1.1.-
   S-adenosyl-L-methionine_C15H22N6O5S + 2-nonaprenyl-6-hydroxyphenol → 2-nonaprenyl-6-methoxyphenol_C52H80O2 + S-adenosyl-L-homocysteine_C14H20N6O5S  (cytosol)
   Genes: DIM1 [YPL266W]

Genes: PRS4, PRS5, PRS3, PRS2, PRS1, HMT1, DAL3, DAL2, DAL1, DIM1